Epigenetic regulation of stem cells
Stem cells in tissues, organoids, and cancers. Xusheng Wang. Cell Mol Life Sci. 2019;76(20):4043-4070. PMC6785598, F4

Epigenetic regulation of stem cells. a Active regulatory elements are typically enriched for 5hmC, H3K27ac, H3K4me, and bound Mediator complex. During gene repression, the activating histone modifications are eliminated, and repressive marks, such as H3K27me3 and nucleosomal compaction, are established. In pluripotent stem cells, multiple enhancers combined with master pluripotency transcription factors, such as OCT4, SOX2 and KLF4, establish a super-enhancer, which supports the activation of pluripotency genes. The absence of master pluripotency factors could induce the disassembly of the enhancer–promoter complex in the assembly of repressive inputs. The nucleosome remodeling and deacetylase (NuRD) complex induces nucleosome formation at the binding region of pluripotency factors and alters the histone modifications that correspond to transcriptional activity. Similar disassembly of activating modifications occurs in the promoter by PRC2-associated histone demethylases KDM2B and KDM5A. Furthermore, H3K9me2 or H3K9me3 is deposited in the enhancer by G9A in complex with GLP and SETDB1, and DNA methylation by DNMT3A. Equally, PRC2 deposits H3K27me3 in promoters, which initiate chromatin compaction by recruiting the canonical PRC1 complex and monoubiquitylate H2AK119 (H2AK119ub). K27ac, Lys27 acetylation; Pol II, RNA polymerase II. PRC2, Polycomb repressive complex 2. GLP, G9A-like protein. DNMT3A, DNA methyltransferase 3A. CCTC-binding factor (CTCF). DNMT, DNA methyltransferase; HDAC, histone deacetylase; HAT, histone acetyltransferase; MED, mediator complex; MBD, methyl-DNA-binding domain protein; POL II, RNA polymerase II; TET, ten eleven translocation dioxygenase; TrxG, trithorax group complex. TF, transcription factor. b In differentiated cells, H3K27me3 and H2AK119ub are enriched in CpG island-containing promoters of some pluripotency genes. At the initiation of reprogramming, OCT4, SOX2 and KLF4 (known as OSK) bind to partial motif sequences of some select enhancers to engage pioneer factor-like activity. These OSK binding sites are modified with H3K4me1 and H3K4me2. OSK binding also promotes H3K4 methylation at the promoter via the MLL component WDR5 and is associated with local erasure of H3K27me3 by the histone demethylase UTX. Subsequently, OSK cooperates with unknown factors to establish a canonical enhancer architecture, including H3K4me2 and H3K27ac, and stable topological cognation to the promoter via the cohesin and Mediator complexes. Embryonic stem cell-specific BAF (esBAF) further stabilizes the enhancer-promoter complex, and the activating inputs predominate at this stage and direct the expression of the target genes. LSD1, Lys-specific demethylase 1; MBD3, methyl CpG-binding domain protein 3; MLL, mixed lineage leukemia. Pol II, RNA polymerase II, WDR5, WD repeat-containing protein 5. c The mechanisms of DNA methylation and demethylation. Cytosine is converted to 5mC by DNMTs. TET1 is responsible for the conversion of 5mC to 5hmC. Three TET family proteins could subsequently oxidize 5hmC to 5fC (5-formylcytosine) and then to 5caC (5-carboxylcytosine). Moreover, 5hmC can be converted to 5hmU (5-hydroxymethyluracil) by deaminase activation-induced cytidine deaminase (AID) and apolipoprotein B mRNA-editing enzyme catalytic polypeptides (APOBECs). 5fC, 5caC and 5hmU can be excised by thymine DNA glycosylase and replaced by an unmodified cytosine via the base-excision repair (BER) pathway. d Key epigenetic regulators that are involved in HSC self-renewal and lineage commitment during differentiation, and DNA methylation levels changes during hematopoietic lineage commitment. CLP, common lymphoid progenitor; CMP, common myeloid progenitor; DNMT, DNA methyltransferase; DNA me, DNA methylation; GLP, G9A-like protein. GMP, granulocyte–monocyte progenitor; MPP, multipotent progenitor; PRC, polycomb repressive complex; TET, Ten-eleven translocation; TrxG, Trithorax group. e In the embryonic neurogenesis of mice, neuroepithelial cells develop into radial glial cells (RGCs) around embryonic day 14. RGCs can either produce neurons directly or give rise to intermediate progenitor cells (IPCs), which in turn generate neurons. During later embryonic development, RGCs also give rise to oligodendrocytes (OligoD) and astrocytes

Possible Homo sapiens genes, matched automatically to the figure's text: KLF4, DNMT3A, POLI, PRC1, TDG, TET2, TRG, DNMT1, ME2
